5-hydroxytryptamine 1A receptor (gene 5htr1a, UniProt Q8MI15, BMDBP02211)

Organism: Bos taurus
Type: enzyme
General function: Involved in receptor activity

Associated metabolites
Serotonin